Pathway figure: Death receptor pathway
Paper: The TRAIL to targeted therapy of breast cancer. Monzur Rahman, et al. Adv Cancer Res. ;103:43-73. PMC3538140, F2

Caption: Death receptor pathway. TNF family death ligands (e.g., TNF, FAS, TRAIL) bind to their cognate receptors and initiate the formation of the death inducing signaling complex (DISC). All of the TNF family receptors which induce apoptosis contain a highly conserved death domain (DD) in their cytoplasmic tails. The adaptor protein FADD contains an N-terminal death effector domain (DED) and a C-terminal DD. FADD is recruited to the activated receptor by homotypic interations between the C-terminal DD of FADD and the DD of the receptor. Inactive caspase 8 and caspase 10 zymogens are recruited to the DISC by homotypic interactions between the N-terminal DED domains of the caspases and FADD. cFLIP can be recruited to the DISC and prevents recruitment of caspase 8 or 10. The recruitment of caspase 8 or caspase 10 to the DISC results in activation of the caspases and auto-processing into the active forms of the caspase (reviewed in ). Activated caspase 8 or caspase 10 can directly activate effector caspases (e.g., caspases 3, 6, and 7). Activated caspase 8 or caspase 10 also can cleave the BH3 only protein Bid. Cleaved Bid (tBid) translocates to the mitochondria where it activates the extrinsic pathway.
